Text mining of the figure suggests these Homo sapiens genes: EBF1, SLC31A1, EBF2, MAP2K4

Caption: A Proposed Model Illustrating the Ethylene Signaling Pathway That Requires EIN2 and EBF1/EBF2 to Regulate the Functions of EIN3 and EIL1.The ethylene signal is perceived by a linear pathway involving the receptors, CTR1, EIN2, and EBF1/EBF2, to ultimately activate EIN3 and EIL1 transcription factors. Ethylene acts to promote the proteasomal breakdown of EBF1/EBF2, which form the SCF complex to target EIN3/EIL1 for proteolysis. Both EIN2 and EBF1/EBF2 are indispensible for ethylene-induced EIN3/EIL1 accumulation. EIN3 and EIL1 act cooperatively but differentially in the ethylene response pathway. The MKK4/MKK5- and MKK9-activated MPK3/MPK6 kinases are believed to enhance ethylene production by upregulating ACS abundance, although MKK9-MPK3/MPK6 were reported to directly phosphorylate EIN3 and modulate its stability (). Several ethylene signaling components (ETR2, EIN2, EBF1/EBF2, and EIN3/EIL1) are subject to ubiquitin/proteasome-mediated degradation, with the responsible E3 ligases for the receptors and EBF1/EBF2 remaining unidentified. Arrows and bars represent positive and negative regulations, respectively. The solid lines indicate direct regulation, whereas the dotted lines indicate either indirect regulation or regulation in an unknown manner.
Paper: Ethylene-Induced Stabilization of ETHYLENE INSENSITIVE3 and EIN3-LIKE1 Is Mediated by Proteasomal Degradation of EIN3 Binding F-Box 1 and 2 That Requires EIN2 in Arabidopsis. Fengying An, et al. Plant Cell. 2010 Jul;22(7):2384-2401. PMC2929093, F10
Pathway figure: Ethylene-Induced Stabilization of ETHYLENE INSENSITIVE3 and EIN3-LIKE1 Is Mediated by Proteasomal Degradation of EIN3 Binding F-Box 1 and 2 That Requires EIN2 in Arabidopsis
